ModelSEED model template for archaea, version 6. Each reaction is followed by the functional roles that bring it into a model.

NADP + Dihydrobiochanin A <=> NADPH + H+ + Biochanin A (rxn02119; conditional)
NADPH + O2 + H+ + Biochanin A => H2O + NADP + Dehydroferreirin (rxn04416; conditional)
NADP + 2'-Hydroxydihydrodaidzein <=> NADPH + H+ + 2'-Hydroxydaidzein (rxn02784; conditional)
NADPH + O2 + Liquiritigenin => H2O + NADP + 6,7,4'-Trihydroxyflavanone (rxn07525; conditional)
NADPH + O2 + H+ + 6,7,4'-Trihydroxyflavanone => H2O + NADP + 2,6,7,4'-Tetrahydroxyisoflavanone (rxn07529; conditional)
UDP-glucose + Glycitein <=> UDP + Glycitin (rxn07532; conditional)
Malonyl-CoA + Glycitin => CoA + Malonylglycitin (rxn07533; conditional)
2,7-Dihydroxy-4'-methoxyisoflavanone <=> H2O + Formononetin (rxn07537; conditional)
NADPH + O2 + H+ + Formononetin => H2O + NADP + Calycosin (rxn02156; conditional)
Daidzein <=> Anhydroglycinol (rxn07539; gapfilling)
S-Adenosyl-L-methionine + Daidzein <=> S-Adenosyl-homocysteine + H+ + Formononetin (rxn04419; conditional)
NADPH + O2 + H+ + Formononetin => H2O + NADP + 2'-Hydroformononetin (rxn04415; conditional)
NADPH + H+ + 2'-Hydroformononetin <=> NADP + Vestitone (rxn04417; conditional)
NADPH + H+ + 2'-Hydroxydihydrodaidzein <=> H2O + NADP + (6aR,11aR)-3,9-Dihydroxypterocarpan (rxn07542; conditional)
NADPH + O2 + H+ + (6aR,11aR)-3,9-Dihydroxypterocarpan => H2O + NADP + (-)-Glycinol (rxn02470; conditional)
DMAPP + (-)-Glycinol => PPi + H+ + Glyceocarpin (rxn05032; conditional)
NADPH + O2 + H+ + Glyceocarpin => 2 H2O + NADP + (-)-Glyceollin II (rxn04974; conditional)
7-Hydroxy-2',4',5'-trimethoxyisoflavone <=> 9-Demethylmunduserone (rxn07550; gapfilling)
UDP-glucose + (-)-Medicarpin <=> UDP + (-)-Medicocarpin (rxn07554; conditional)
Malonyl-CoA + (-)-Medicocarpin => CoA + Medicarpin 3-O-glucoside-6'-malonate (rxn07555; conditional)
NADPH + H+ + (+)-Sophorol <=> H2O + NADP + (+)-Maackiain (rxn07562; conditional)
NADPH + H+ + (-)-Sophorol <=> H2O + NADP + (-)-Maackiain (rxn07566; conditional)
UDP-glucose + (-)-Maackiain <=> UDP + Trifolirhizin (rxn07567; conditional)
Malonyl-CoA + Trifolirhizin => CoA + (-)-Maackiain-3-O-glucosyl-6''-O-malonate (rxn07568; conditional)
NADPH + O2 + H+ + Liquiritigenin => H2O + NADP + 2,7,4'-Trihydroxyisoflavanone (rxn07591; conditional)
2,7,4'-Trihydroxyisoflavanone <=> H2O + Daidzein (rxn05065; conditional)
NADPH + O2 + H+ + Daidzein => H2O + NADP + 2'-Hydroxydaidzein (rxn04458; conditional)
NADPH + O2 + H+ + Naringenin => H2O + NADP + 2-Hydroxy-2,3-dihydrogenistein (rxn07592; conditional)
2-Hydroxy-2,3-dihydrogenistein <=> H2O + Genistein (rxn04608; conditional)
S-Adenosyl-L-methionine + Genistein <=> S-Adenosyl-homocysteine + H+ + Biochanin A (rxn02098; conditional)
UDP-glucose + Biochanin A <=> UDP + Biochanin A-beta-D-glucoside (rxn04610; conditional)
Malonyl-CoA + Biochanin A-beta-D-glucoside => CoA + Biochanin A 7-O-(6-O-malonyl-beta-D-glucoside) (rxn04611; conditional)
UDP-glucose + Genistein <=> UDP + Genistin (rxn02099; conditional)
Malonyl-CoA + Genistin => CoA + Malonylgenistin (rxn07571; conditional)
NADPH + O2 + H+ + Genistein => H2O + NADP + 2'-Hydroxygenistein (rxn04459; conditional)
S-Adenosyl-L-methionine + Genistein <=> S-Adenosyl-homocysteine + H+ + Prunetin (rxn04609; conditional)
NADPH + O2 + H+ + Glyceocarpin => 2 H2O + NADP + Glyceollin III (rxn04975; conditional)
NADPH + O2 + H+ + 4-Dimethylallylglycinol => 2 H2O + NADP + Glyceollin (rxn04976; conditional)
DMAPP + (-)-Glycinol => PPi + H+ + 4-Dimethylallylglycinol (rxn05033; conditional)
UDP-glucose + Daidzein <=> UDP + Daidzin (rxn07534; conditional)
Malonyl-CoA + Daidzin => CoA + Malonyldaidzin (rxn07535; conditional)
S-Adenosyl-L-methionine + Daidzein <=> S-Adenosyl-homocysteine + H+ + Isoformononetin (rxn07538; conditional)
UDP-glucose + Formononetin <=> UDP + Ononin (rxn07543; conditional)
Malonyl-CoA + Ononin => CoA + Formononetin 7-O-glucoside-6''-O-malonate (rxn07545; conditional)
NADPH + O2 + H+ + Biochanin A => H2O + NADP + Pratensein (rxn07590; conditional)

The pathway above is Isoflavonoid biosynthesis.